Pathway: pectin degradation
Organism: Escherichia coli O45:K1 (strain S88 / ExPEC)

Class: Glycan metabolism

Sub-pathway: 2-dehydro-3-deoxy-D-gluconate from pectin
Step 4 of 5: 4-deoxy-L-threo-5-hexosulose-uronate ketol-isomerase, gene kduI (ECS88_3140), UniProt B7MM49, EC 5.3.1.17
  5-dehydro-4-deoxy-D-glucuronate = 3-deoxy-D-glycero-2,5-hexodiulosonate [RHEA:23896]
  Cofactors: Zn(2+)
  Function: Catalyzes the isomerization of 5-dehydro-4-deoxy-D-glucuronate to 3-deoxy-D-glycero-2,5-hexodiulosonate.
  Evidence for the pathway: by sequence model
